Cnga3: innate immunity interactions
Curated in InnateDB. Organism: Mus musculus.

Cnga3 interacts with Tal1 (physical association; Cnga3 dna). chromatin immunoprecipitation assay, hematopoietic progenitor cell, hematopoietic cell line, PMID 19346495